Iron-sulfur cluster biosynthesis in Pseudoalteromonas translucida (strain TAC 125)

Class: Cofactor biosynthesis

Member: Cysteine desulfurase IscS, gene iscS (PSHAa2671), UniProt Q3IFI3, EC 2.8.1.7
  (sulfur carrier)-H + L-cysteine = (sulfur carrier)-SH + L-alanine [RHEA:43892]
  Cofactors: pyridoxal 5'-phosphate
  Location: Cytoplasm
  Evidence for the pathway: by sequence model
